Compound: 1-Deoxy-D-xylulose 5-phosphate
KEGG compound C11437

## Properties
  Formula: C5H11O7P
  Exact mass: 214.0242
  Mol weight: 214.11

## Reactions
  Pyruvate + D-Glyceraldehyde 3-phosphate <=> 1-Deoxy-D-xylulose 5-phosphate + CO2 (R05636, EC 2.2.1.7)
  2-C-Methyl-D-erythritol 4-phosphate + NADP+ <=> 1-Deoxy-D-xylulose 5-phosphate + NADPH + H+ (R05688, EC 1.1.1.267)
  3-Amino-2-oxopropyl phosphate + 1-Deoxy-D-xylulose 5-phosphate <=> Pyridoxine phosphate + Orthophosphate + 2 H2O (R05838, EC 2.6.99.2)
  1-Deoxy-D-xylulose 5-phosphate + Iminoglycine + Thiocarboxy-[sulfur-carrier protein] <=> 2-[(2R,5Z)-2-Carboxy-4-methylthiazol-5(2H)-ylidene]ethyl phosphate + Sulfur-carrier protein + 2 H2O (R10247, EC 2.8.1.10)
  S-Methyl-1-thio-D-xylulose 5-phosphate + Glutathione <=> 1-Deoxy-D-xylulose 5-phosphate + S-(Methylsulfanyl)glutathione (R12946, EC 2.8.4.6)

## Pathways
  Cysteine and methionine metabolism (map00270)
  Thiamine metabolism (map00730)
  Terpenoid backbone biosynthesis (map00900)
  Biosynthesis of plant secondary metabolites (map01060)
  Biosynthesis of terpenoids and steroids (map01062)
  Biosynthesis of alkaloids derived from terpenoid and polyketide (map01066)
  Biosynthesis of plant hormones (map01070)
  Metabolic pathways (map01100)
  Biosynthesis of secondary metabolites (map01110)
  Biosynthesis of cofactors (map01240)

## Modules
  C5 isoprenoid biosynthesis, non-mevalonate pathway (M00096)
  Thiamine biosynthesis, prokaryotes, AIR (+ DXP/tyrosine) => TMP/TPP (M00127)
  Thiamine biosynthesis, prokaryotes, AIR (+ DXP/glycine) => TMP/TPP (M00895)

## Cross-references
  PubChem: 13609
  KNApSAcK: C00007292
  PDB-CCD: DXP[PDBj]
  NIKKAJI: J866.535D
